# CLOCK (clock circadian regulator)

Organism: Homo sapiens
Source: TRRUST v2
Content: regulatory links found by sentence-based text mining and checked by hand

Activated targets (11):
- BHLHE40 (basic helix-loop-helix family member e40): PMID 19032342
- BHLHE41 (basic helix-loop-helix family member e41): PMID 14672706
- CRY1 (cryptochrome circadian regulator 1): PMID 22750052, 17660446
- CRY2 (cryptochrome circadian regulator 2): PMID 22750052, 17660446
- DELEC1 (deleted in esophageal cancer 1): PMID 14672706
- NAMPT (nicotinamide phosphoribosyltransferase): PMID 19299583
- NR0B2 (nuclear receptor subfamily 0 group B member 2): PMID 20674862
- PER1 (period circadian regulator 1): PMID 17994337, 22750052, 17660446, 20551151, 21479263
- PER2 (period circadian regulator 2): PMID 22750052, 17660446
- PER3 (period circadian regulator 3): PMID 22750052
- STAR (steroidogenic acute regulatory protein): PMID 17431006

Repressed targets (1):
- NR3C1 (nuclear receptor subfamily 3 group C member 1): PMID 21164265

Targets, direction not stated (2):
- KAT5 (lysine acetyltransferase 5): PMID 18458078
- TPO (thyroid peroxidase): PMID 22284746
